# PCDHB13
Organism: Homo sapiens
Protein name: Protocadherin beta-13

Ligands in cell-cell communication lists:
PCDHB13 (Protocadherin beta-13): listed by CellChatDB v2, ConnectomeDB2025; PCDH signalling; cell-cell contact; inferred from the human pair; PMID 35253643, 32694982, 25171406